L-proline degradation II (reductive Stickland reaction)

Organisms with evidence: Acetoanaerobium sticklandii
Source: MetaCyc
The source copy stores no step order; order and directions below are inferred from shared metabolites.

Identifier: PWY-8186
Synonyms: L-proline fermentation
Pathway class: L-proline Degradation; Stickland Fermentation (Reductive Branch)
Expected taxonomic range: Bacteria
Key reactions: D-proline reductase

Reactions in order:
1. L-proline <=> D-proline (EC 5.1.1.4; PROLINE-RACEMASE-RXN)
   enzyme: proline racemase [[Clostridium] sticklandii], encoded by prdF (Q9L4Q3); activated by a thiol, sodium tetrahydridoborate; inhibited by 2-pipecoline, phthalate, thiophene-2-carboxylate, sarcosine, L-aspartate, pyrrole-2-carboxylate (competitive), iodoacetate, iodoacetamide, L-pipecolate, maleate
2. D-proline + a PrdC protein with thiol/selenol residues => 5-aminopentanoate + a PrdC protein with a selenide-sulfide bridge (EC 1.21.4.1; 1.21.4.1-RXN)
   enzyme: D-proline reductase [[Clostridium] sticklandii], encoded by prdB (CLOST_2232); cofactors: pyruvate, Mg2+, L-selenocysteine; inhibited by phenylhydrazine, hydroxylamine, sodium tetrahydridoborate; located in cytosol
   enzyme: D-proline reductase [[Clostridium] sticklandii], encoded by prdA; located in cytosol
   follows step 3
3. a PrdC protein with a selenide-sulfide bridge + NADH + H+ => a PrdC protein with thiol/selenol residues + NAD+ (RXN-20164; spontaneous)

Genes (3): prdF, prdB, prdA
